Regulated entity: CCNL2
Type: protein
Organism: Homo sapiens
Identifier: Q96S94
Protein name: Cyclin-L2

Curated causal relations that act on it:
1. DYRK1A (Dual specificity tyrosine-phosphorylation-regulated kinase 1A) acts, with unknown effect, on CCNL2 by phosphorylation at Ser338 (PAPKLVEsPKEGKGS), Ser369 (AKKAKADsPVNGLPK), Ser330 (LDGTSGFsPAPKLVE).
  Evidence (PMID 14623875; Chlorocebus aethiops, COS-7 cell): DYRK1A interacted with cyclin L2 in pull-down assays, and overexpression of DYRK1A stimulated phosphorylation of cyclin L2 in COS-7 cells.   Three phosphoserines were identified in the slower migrating bands (Fig. 9; Ser-330, Ser-338, and Ser-369). All of these serine residues are located N-terminal of proline residues, consistent with our previous classification of DYRK1A as a "proline-directed" kinase.